Regulon: NanR regulon
Organism: Bacteroides cellulosilyticus DSM 14838
Source: RegPrecise 3
Regulator type: Transcription factor
Regulation mode: repressor
Size: 5 genes in 2 operons
Method: comparative genomics reconstruction; positions are relative to the first gene's start codon
Biological process: Sialic acid utilization; N-acetylglucosamine utilization
Effector: N-acetylglucosamine; N-acetylneuraminic acid
Regulator family: ROK
Regulator locus tag: BACCELL_04950
Regulog: NanR - Bacteroidaceae

Regulated operons:
Operon exbB-BACCELL_01011-exbD-exbD2
  Site: ATAATAAACAAATTAATTAATTA at -44 (score 5.7)
  exbB (BACCELL_01010): Outer membrane transport system, transport protein ExbB
  BACCELL_01011: hypothetical protein
  exbD (BACCELL_01012): Outer membrane transport system, transport protein ExbD
  exbD2 (BACCELL_01013): Outer membrane transport system, transport protein ExbD
Operon nanR
  Site: ATATTAATAAAATTATTAAGTAT at -37 (score 5.5)
  nanR (BACCELL_04950): Putative N-acetylglucosamine repressor of sialic acid catabolism, ROK family
